MAP2K6: pathway-derived functional interactions
Reactome functional interaction network. Organism: Homo sapiens.

- MAP2K6 acts on [activation, catalysis, same reaction] MAPK11, MAPK14.
- MAP2K6 acts on [activation, catalysis] MAPK12.
- MAP2K6 acts on [activation] MAPK8.
- MAP2K6 acts on [catalysis] ABL1, BNIP2, BOC, CDC42, CDH15, CDH2, CDON, CTNNA1, CTNNA2, CTNNB1, MAPKAPK2, MAPKAPK3, MAPKAPK5, PIP4K2A, PIP4K2B, SPAG9.
- MAP2K6 is acted on by [activation, catalysis] MAP3K5, MAP3K7, TAB1, TAB2, TRAF6.
- MAP2K6 is acted on by [activation, same reaction] CDK4.
- MAP2K6 is acted on by [activation] BRAF, CALM3, CAMK2B, CD95, CXCL10, CXCL11, CXCL9, CXCR3, FAS, FASLG, GADD45A, GADD45B, GADD45G, GNGT1, IL6, IL6R, IL6ST, JAK1, LMO4, MAP3K1, MAP3K10, MAP3K20, MAP3K4, MAP3K6, MAP3K9, PAK1, PF4, PKN1, PRKACA, TAOK1, TAOK2, TAOK3, TNFRSF1A, TRAF2.
- MAP2K6 is acted on by [catalysis] EIF2AK2, IKBKG, IRAK1, IRAK2, NOD1, NOD2, RIPK2, TAB3, UBE2N, UBE2V1.
- MAP2K6 is functionally linked, without direction, to [same reaction] MAPK3, NR2C2AP.
- MAP2K6 is inhibited by (-) [inhibition] HEL-S-96.